saroglitazar
Rattus norvegicus, Comparative Toxicogenomics Database, MeSH C000588741

Interactions in context:
- saroglitazar inhibits the reaction [3-nitropropionic acid results in increased activity of ACHE protein] (PMID 39326639)
- saroglitazar inhibits the reaction [3-nitropropionic acid results in decreased expression of BDNF protein] (PMID 39326639)
- saroglitazar inhibits the reaction [3-nitropropionic acid results in decreased expression of CREB1 protein] (PMID 39326639)
- saroglitazar inhibits the reaction [3-nitropropionic acid results in increased expression of IL6 protein] (PMID 39326639)
- saroglitazar inhibits the reaction [3-nitropropionic acid results in increased expression of NFE2L2 protein] (PMID 39326639)

Effects on cell and tissue processes:
- saroglitazar inhibits the reaction [[3-nitropropionic acid affects glutathione metabolic process] which results in decreased abundance of Glutathione], in Hippocampus (PMID 39326639)
- saroglitazar inhibits the reaction [[3-nitropropionic acid affects glutathione metabolic process] which results in decreased abundance of Glutathione], in Corpus Striatum (PMID 39326639)
- saroglitazar inhibits the reaction [3-nitropropionic acid results in increased leukocyte migration involved in inflammatory response], in Cerebral Cortex (PMID 39326639)
- saroglitazar inhibits the reaction [[3-nitropropionic acid results in increased lipid oxidation] which results in increased abundance of Malondialdehyde], in Hippocampus (PMID 39326639)
- saroglitazar inhibits the reaction [[3-nitropropionic acid results in increased lipid oxidation] which results in increased abundance of Malondialdehyde], in Corpus Striatum (PMID 39326639)
- saroglitazar inhibits the reaction [3-nitropropionic acid results in increased neuron apoptotic process], in Hippocampus (PMID 39326639)
- saroglitazar inhibits the reaction [[3-nitropropionic acid affects nitric oxide metabolic process] which results in increased abundance of Nitrites], in Corpus Striatum (PMID 39326639)
- saroglitazar inhibits the reaction [3-nitropropionic acid results in decreased superoxide dismutase activity], in Corpus Striatum (PMID 39326639)
- saroglitazar inhibits the reaction [3-nitropropionic acid results in decreased superoxide dismutase activity], in Hippocampus (PMID 39326639)
